sox17 (ZFIN:ZDB-GENE-991213-1)
GO-CAM causal activity model. Organism: Danio rerio.

Annotated activities:
- sox17 acts causally upstream of or within determination of heart left/right asymmetry [mutant phenotype: PMID 20925124]
- sox17 acts causally upstream of or within determination of pancreatic left/right asymmetry [mutant phenotype: PMID 20925124]
- sox17 acts causally upstream of or within Kupffer's vesicle development [mutant phenotype: PMID 20925124]
- sox17 acts causally upstream of or within primitive hemopoiesis [mutant phenotype: PMID 21726513]